Pathway: coenzyme F0 biosynthesis
Organism: Gloeobacter violaceus (strain ATCC 29082 / PCC 7421)

Class: Cofactor biosynthesis

Member: 7,8-didemethyl-8-hydroxy-5-deazariboflavin synthase, gene cofG (gll2100), UniProt Q7NIT2, EC 4.3.1.32
  5-amino-5-(4-hydroxybenzyl)-6-(D-ribitylimino)-5,6-dihydrouracil + S-adenosyl-L-methionine = 7,8-didemethyl-8-hydroxy-5-deazariboflavin + 5'-deoxyadenosine + L-methionine + NH4(+) + H(+) [RHEA:55204]
  Cofactors: [4Fe-4S] cluster
  Function: Catalyzes the radical-mediated synthesis of 7,8-didemethyl-8-hydroxy-5-deazariboflavin from 5-amino-5-(4-hydroxybenzyl)-6-(D-ribitylimino)-5,6-dihydrouracil.
  Evidence for the pathway: by sequence model
Member: 5-amino-6-(D-ribitylamino)uracil--L-tyrosine 4-hydroxyphenyl transferase, gene cofH (glr0776), UniProt Q7NMI9, EC 2.5.1.147
  5-amino-6-(D-ribitylamino)uracil + L-tyrosine + S-adenosyl-L-methionine = 5-amino-5-(4-hydroxybenzyl)-6-(D-ribitylimino)-5,6-dihydrouracil + 2-iminoacetate + 5'-deoxyadenosine + L-methionine + H(+) [RHEA:55200]
  Cofactors: [4Fe-4S] cluster
  Function: Catalyzes the radical-mediated synthesis of 5-amino-5-(4-hydroxybenzyl)-6-(D-ribitylimino)-5,6-dihydrouracil from 5-amino-6-(D-ribitylamino)uracil and L-tyrosine.
  Evidence for the pathway: by sequence model
